A KEGG ortholog group

[Functional classification]
* KEGG Orthology (KO) > Brite Hierarchies > Protein families: genetic information processing > Transcription machinery
* Transcription machinery > Eukaryotic type > RNA polymerase II system > Other transcription-related factors > Transcription elongation factors

Name of this ortholog: transcription elongation factor S-II
KEGG ortholog K03145
Symbol: TFIIS

[Genes in model organisms]
* Homo sapiens (human): TCEA1, TCEA2, TCEA3
* Mus musculus (house mouse): Tcea1, Tcea2, Tcea3
* Drosophila melanogaster (fruit fly): TfIIS, CG8117
* Caenorhabditis elegans (nematode): T24H10.1
* Saccharomyces cerevisiae (budding yeast): DST1
* Arabidopsis thaliana (thale cress): TFIIS, AT2G42725, AT4G18720, AT5G42325, AT5G51360
* Rattus norvegicus (rat): Tcea2, Tcea3, Tcea1
* Danio rerio (zebrafish): tcea1, tcea2, tcea3
* Schizosaccharomyces pombe (fission yeast): tfs1
* Oryza sativa japonica (Japanese rice): 4342769

[Cross-references]
* COG: COG1594
* GO: 0016251

[References]
* Sijbrandi R et al. RNA polymerase II complexes in the very early phase of transcription are not susceptible to TFIIS-induced exonucleolytic cleavage. Nucleic Acids Res 30:2290-8 (2002) doi:10.1093/nar/30.11.2290
